L-glutamine:2-deoxy-scyllo-inosose/3-amino-2,3-dideoxy-scyllo-inosose aminotransferase
KEGG ortholog K13547
Symbol: btrR, neoB, kanB
EC: 2.6.1.100, 2.6.1.101

Reactions catalysed
2-Deoxy-scyllo-inosose + L-Glutamine <=> 2-Deoxy-scyllo-inosamine + 2-Oxoglutaramate (R08890)
3-Amino-2,3-dideoxy-scyllo-inosose + L-Glutamine <=> 2-Deoxystreptamine + 2-Oxoglutaramate (R08891)

Pathways
Neomycin, kanamycin and gentamicin biosynthesis (map00524)
Biosynthesis of secondary metabolites (map01110)

Functional classification
KEGG Orthology (KO) > Brite Hierarchies > Protein families: metabolism > Amino acid related enzymes
Enzymes > 2. Transferases > 2.6  Transferring nitrogenous groups > 2.6.1  Transaminases > 2.6.1.100  L-glutamine:2-deoxy-scyllo-inosose aminotransferase
Enzymes > 2. Transferases > 2.6  Transferring nitrogenous groups > 2.6.1  Transaminases > 2.6.1.101  L-glutamine:3-amino-2,3-dideoxy-scyllo-inosose aminotransferase
Amino acid related enzymes > Aminotransferase (transaminase) > Others

References
Kudo F et al. Extended sequence and functional analysis of the butirosin biosynthetic gene cluster in Bacillus circulans SANK 72073. J Antibiot (Tokyo) 58:373-9 (2005) PMID:16156513 [btrR]
Kudo F et al. Biosynthesis of 2-deoxystreptamine by three crucial enzymes in Streptomyces fradiae NBRC 12773. J Antibiot (Tokyo) 58:766-74 (2005) PMID:16506694 [neoB]
Kharel MK et al. A gene cluster for biosynthesis of kanamycin from Streptomyces kanamyceticus: comparison with gentamicin biosynthetic gene cluster. Arch Biochem Biophys 429:204-14 (2004) PMID:15313224 [kanB]
Kudo F and Eguchi T. Biosynthetic enzymes for the aminoglycosides butirosin and neomycin. Methods Enzymol 459:493-519 (2009) doi:10.1016/S0076-6879(09)04620-5
Yokoyama K et al. Stereochemical recognition of doubly functional aminotransferase in 2-deoxystreptamine biosynthesis. J Am Chem Soc 127:5869-74 (2005) doi:10.1021/ja0445948
